EC 2.7.1.82, ethanolamine kinase (SABIO-RK enzyme)
Other names: ATP:ethanolamine O-phosphotransferase; ethanolamine kinase (phosphorylating); ethanolamine phosphokinase
Class: Transferases > Transferring phosphorous-containing groups > Phosphotransferases with an alcohol group as acceptor

Reactions measured:
- ATP + Ethanolamine <-> ADP + Ethanolamine phosphate